Organism: Pectobacterium atrosepticum (strain SCRI 1043 / ATCC BAA-672) (Erwinia carotovora subsp. atroseptica)

Sub-pathway: oxaloacetate from (S)-malate (quinone route)
Step 1 of 1: Probable malate:quinone oxidoreductase, gene mqo (ECA3082), UniProt Q6D2L3, EC 1.1.5.4
  (S)-malate + a quinone = a quinol + oxaloacetate [RHEA:46012]
  Cofactors: FAD
  Evidence for the pathway: by sequence model

Sub-pathway: succinate from succinyl-CoA (ligase route)
Step 1 of 1: Succinate--CoA ligase [ADP-forming] subunit beta, gene sucC (ECA1363), UniProt Q6D7G2, EC 6.2.1.5
  succinyl-CoA + ADP + phosphate => succinate + ATP + CoA [RHEA:17661]
  succinyl-CoA + GDP + phosphate => GTP + succinate + CoA [RHEA:22120]
  Cofactors: Mg(2+)
  Function: Succinyl-CoA synthetase functions in the citric acid cycle (TCA), coupling the hydrolysis of succinyl-CoA to the synthesis of either ATP or GTP and thus represents the only step of substrate-level phosphorylation in the TCA. The beta subunit provides nucleotide specificity of the enzyme and binds the substrate succinate, while the binding sites for coenzyme A and phosphate are found in the alpha subunit.
  Evidence for the pathway: by sequence model

Pathway: tricarboxylic acid cycle (carbohydrate metabolism) in Pectobacterium atrosepticum (strain SCRI 1043 / ATCC BAA-672) (Erwinia carotovora subsp. atroseptica).
